DOCK8 (Homo sapiens): relations recorded in PhosphoSitePlus

DOCK8 has its phosphorylation controlled by PRKCA [PMID 20164059, 23186163, 24719451, 25159151, 27251275, 28028151].